Protocadherin gamma-A4 (gene PCDHGA4, UniProt Q9Y5G9, HMDBP07913, locus 5q31); also called PCDH-gamma-A4

Organism: Homo sapiens
Location: Cell membrane; Single-pass type I membrane protein
General function: Involved in calcium ion binding
Specific function: Potential calcium-dependent cell-adhesion protein. May be involved in the establishment and maintenance of specific neuronal connections in the brain
Domains: Cadherin (PF00028), Cadherin_2 (PF08266)

Associated metabolites:
Calcium

Gene Ontology:
Component: cell part; membrane; plasma membrane
Function: ion binding; cation binding; metal ion binding; binding; calcium ion binding
Process: cellular process; cell adhesion; cell-cell adhesion; homophilic cell adhesion

References:
PMID 10380929